Kinetic measurements of one enzymatic reaction
Agrobacterium tumefaciens: In C-halide compounds (EC 3.8.1).
  - forward direction; rate law Michaelis-Menten; recombinant; pH 7.5, 30 °C; Km(2,3-Dibromopropan-1-ol) 0 to 0.0002 M, kcat/Km(2,3-Dibromopropan-1-ol) 7.8e+04 M^-1 s^-1, kcat 15.5 s^-1

Reaction: 2,3-Dibromopropan-1-ol <-> Hydrobromic acid + Epibromohydrin (SABIO-RK)